Organism: Acinetobacter baylyi (strain ATCC 33305 / BD413 / ADP1)

Sub-pathway: protoheme from protoporphyrin-IX
Step 1 of 1: Ferrochelatase, gene hemH (ACIAD3255), UniProt Q6F7N0, EC 4.98.1.1
  heme b + 2 H(+) = protoporphyrin IX + Fe(2+) [RHEA:22584]
  Location: Cytoplasm
  Evidence for the pathway: by sequence model

Pathway: protoheme biosynthesis (porphyrin-containing compound metabolism) in Acinetobacter baylyi (strain ATCC 33305 / BD413 / ADP1).
